RKIP in the Regulation of EMT in the Tumor Microenvironment
The Role of RKIP in the Regulation of EMT in the Tumor Microenvironment. Hannah Cessna, et al. Cancers (Basel). 2022 Oct;14(19):4596. PMC9559516, F6

Crosstalk Between RKIP and Laminin. RKIP inhibits the MEK/ERK signaling pathway by interrupting the interaction between Raf and MEK, stopping the progression of the signal through the pathway. C-Jun is regulated downstream of the MEK/ERK pathway. C-Jun binds to the promoter of Laminin-1, regulating the expression of Laminin-1.

Text mining of the figure suggests these Homo sapiens genes: KRAS, HRAS, NRAS, ANGPT1, ANGPT2, ANGPT4, AREG, BDNF, CSF1, EFNA1, EFNA2, EFNA3, EFNA4, EFNA5, EGF, EREG, FGF1, FGF10, FGF16, FGF17, FGF18, FGF19, FGF2, FGF20, FGF21, FGF22, FGF23, FGF3, FGF4, FGF5, FGF6, FGF7, FGF8, FGF9, FLT3LG, HGF, IGF1, IGF2, INS, KITLG, NGF, NTF3, NTF4, PDGFA, PDGFB, PDGFC, PDGFD, PGF, TGFA, VEGFA, VEGFB, VEGFC, VEGFD, ZHX2, ARAF, BRAF, RAF1, MAP2K7, MAP2K1, MAP2K2, EPHB2, MAPK1, MAPK3, PEBP1, JUN
